phenylalanyl corticotropin-releasing factor (12-41)
Rattus norvegicus, Comparative Toxicogenomics Database, MeSH C113202

Interactions in context:
- phenylalanyl corticotropin-releasing factor (12-41) binds to and results in decreased activity of CRHR1 protein (PMID 10516337)
